cycluron
Homo sapiens, Comparative Toxicogenomics Database, MeSH C012860

Effects on cell and tissue processes:
- [Cadmium affects cellular metabolic process] which affects the abundance of cycluron, in Granulosa Cells, Cell Line, Tumor (PMID 38290317)
